# hsa-miR-1301-3p

Organism: Homo sapiens
Source: DIANA-TarBase

Experimentally supported targets (64):
- CFAP36 (cilia and flagella associated protein 36)
- RIC1 (RIC1 partner of RAB6A GEF complex)
- SNX27 (sorting nexin 27)
- ATF7 (activating transcription factor 7)
- ATP11C (ATPase phospholipid transporting 11C (ATP11C blood group))
- TSR2 (TSR2 ribosome maturation factor)
- OAS3 (2'-5'-oligoadenylate synthetase 3)
- CREBBP (CREB binding lysine acetyltransferase)
- KPNA6 (karyopherin subunit alpha 6)
- UHMK1 (U2AF homology motif kinase 1)
- DHCR7 (7-dehydrocholesterol reductase)
- ATP5MC3 (ATP synthase membrane subunit c locus 3)
- MYO19 (myosin XIX)
- RNF11 (ring finger protein 11)
- POLDIP2 (DNA polymerase delta interacting protein 2)
- MCPH1 (microcephalin 1)
- ABCF2 (ATP binding cassette subfamily F member 2)
- PI4K2A (phosphatidylinositol 4-kinase type 2 alpha)
- DYNC1H1 (dynein cytoplasmic 1 heavy chain 1)
- LRRC58 (leucine rich repeat containing 58)
- MYO9B (myosin IXB)
- HNF4G (hepatocyte nuclear factor 4 gamma)
- COPE (coat protein complex I subunit epsilon)
- EDEM1 (ER degradation enhancing alpha-mannosidase like protein 1)
- VDAC1 (voltage dependent anion channel 1)
- TPR (translocated promoter region, nuclear basket protein)
- SDAD1 (SDA1 domain containing 1)
- QKI (QKI, KH domain containing RNA binding)
- PHF19 (PHD finger protein 19)
- TMPO (thymopoietin)
- PDIA3 (protein disulfide isomerase family A member 3)
- SPECC1 (sperm antigen with calponin homology and coiled-coil domains 1)
- SAMD9 (sterile alpha motif domain containing 9)
- APOBEC3C (apolipoprotein B mRNA editing enzyme catalytic subunit 3C)
- MTF1 (metal regulatory transcription factor 1)
- PAWR (pro-apoptotic WT1 regulator)
- PTBP1 (polypyrimidine tract binding protein 1)
- CARM1 (coactivator associated arginine methyltransferase 1)
- BCAT2 (branched chain amino acid transaminase 2)
- RAB10 (RAB10, member RAS oncogene family)
- EFCAB14 (EF-hand calcium binding domain 14)
- LMNB1 (lamin B1)
- HLA-B (major histocompatibility complex, class I, B)
- SEC23A (SEC23 homolog A, COPII component)
- MPZL3 (myelin protein zero like 3)
- IQSEC1 (IQ motif and Sec7 domain ArfGEF 1)
- GCSAM (germinal center associated signaling and motility)
- SLAIN2 (SLAIN family member 2)
- HIGD1A (HIG1 hypoxia inducible domain family member 1A)
- HSD17B12 (hydroxysteroid 17-beta dehydrogenase 12)
- MSI2 (musashi RNA binding protein 2)
- CSE1L (chromosome segregation 1 like)
- MSANTD4 (Myb/SANT DNA binding domain containing 4 with coiled-coils)
- PCBP1 (poly(rC) binding protein 1)
- KBTBD2 (kelch repeat and BTB domain containing 2)
- CDK5RAP2 (CDK5 regulatory subunit associated protein 2)
- SKI (SKI proto-oncogene)
- SMARCA2 (SWI/SNF related BAF chromatin remodeling complex subunit ATPase 2)
- MDH1 (malate dehydrogenase 1)
- HLA-C (major histocompatibility complex, class I, C)
- SKIC8 (SKI8 subunit of superkiller complex)
- ARL4C (ARF like GTPase 4C)
- PLEKHF2 (pleckstrin homology and FYVE domain containing 2)
- MYCBP2 (MYC binding protein 2)
